L-glutamate degradation IX (via 4-aminobutanoate) (MetaCyc pathway)

1 reaction in ModelSEED biochemistry, ordered through shared intermediates.

1. L-Glutamate + H+ => CO2 + GABA
  L-glutamate 1-carboxy-lyase (4-aminobutanoate-forming), rxn00194; EC 4.1.1.15; dG'0 -3.1 +/- 1.0 kcal/mol (Group contribution)

Classes: Acid Resistance; 4-Aminobutanoate Degradation; L-glutamate Degradation; Amine and Polyamine Degradation; Detoxification; Proteinogenic Amino Acid Degradation; Amino Acid Degradation; Degradation/Utilization/Assimilation

Contained in: L-glutamate degradation IV; GABA shunt